# LicR - Bacillales

Organism: Bacillales
Source: RegPrecise 3
Regulator type: Transcription factor
Regulation mode: activator
Genomes: Bacillus clausii KSM-K16 (5 genes); Oceanobacillus iheyensis HTE831 (5 genes); Bacillus subtilis subsp. subtilis str. 168 (4 genes); Bacillus pumilus SAFR-032 (4 genes); Bacillus amyloliquefaciens FZB42 (4 genes)
Most common sites: TTTTCCGTTTATATGGCTAAA, TTTTCCGTTACACAGCGGAAA, TTTTCCGTTGCCTGCGGAAAA, TTTCCGCTTCCTAAAGGAAAA, TTTTCCGTTAACAGCGGAAAA

Regulated gene orthologs, most conserved first:
- licB (PTS system, beta-glucosides-specific IIB component (EC 2.7.1.69); PTS system, cellobiose-specific IIB component (EC 2.7.1.69)): 5 of 5 genomes (ABC0481, OB2760, BSU38590, BPUM_3506, RBAM_035790)
- licC (PTS system, beta-glucosides-specific IIC component (EC 2.7.1.69)): 5 of 5 genomes (ABC0482, OB2761, BSU38580, BPUM_3505, RBAM_035780)
- licA (PTS system, beta-glucosides-specific IIA component (EC 2.7.1.69)): 5 of 5 genomes (ABC0483, OB2762, BSU38570, BPUM_3504, RBAM_035770)
- licH (6-phospho-beta-glucosidase (EC 3.2.1.86)): 5 of 5 genomes (ABC0484, OB2763, BSU38560, BPUM_3503, RBAM_035760)
- licR (Transcriptional antiterminator of lichenan operon, BglG family): 1 of 5 genomes (ABC0485)

Biological process: Beta-glucosides utilization
Effector: HPr, phosphocarrier protein; LicB, lichenan-specific enzyme IIB PTS component
Regulator family: BglG
